RFX2: pathway-derived functional interactions
Reactome functional interaction network. Organism: Homo sapiens.

RFX2 is acted on by [expression control] EGR1, PBX3.